Casein kinase 1 (CK1) family
Organism: Homo sapiens
Source: scConnect, family

Members (7):
1. CSNK1A1, CSNK1A1L, CSNK1D, CSNK1E, CSNK1G1, CSNK1G2, CSNK1G3